Pathway: molybdopterin biosynthesis
Organism: Stutzerimonas stutzeri (strain A1501) (Pseudomonas stutzeri)

Class: Cofactor biosynthesis

Member: Cyclic pyranopterin monophosphate synthase, gene moaC (PST_1173), UniProt A4VIR7, EC 4.6.1.17
  (8S)-3',8-cyclo-7,8-dihydroguanosine 5'-triphosphate = cyclic pyranopterin phosphate + diphosphate [RHEA:49580]
  Function: Catalyzes the conversion of (8S)-3',8-cyclo-7,8-dihydroguanosine 5'-triphosphate to cyclic pyranopterin monophosphate (cPMP).
  Evidence for the pathway: by sequence model
